Pathway figure: Mitophagy: A potential therapeutic target for insulin resistance
Paper: Mitophagy: A potential therapeutic target for insulin resistance. Peng Ning, et al. Front Physiol. 2022;13:957968. PMC9445132, F3
Candidate Homo sapiens genes, from OCR of the figure and alias matching: SQSTM1, SRC, ULK1, PINK1, BNIP3, FUNDC1, VDAC1

Caption: (A) AMPK/mTOR is a crucial regulatory pathway of autophagy and often acts as the initiation pathway of mitophagy. Under nutrient-rich conditions, mTORC1 strongly inhibits autophagy through direct ULK1 phosphorylation. When the cell is starved or depleted of energy, mTORC1 dissociates from the complex and ULK1 autophosphorylation increases; AMPK promotes autophagy not only by directly activating ULK1 but also by negatively regulating mTORC1 and blocking its inhibition of ULK1.(B) PINK1/Parkin-mediated mitophagy depends on the activity of voltage-dependent anion channels (VDAC1) and P62/SQSTM1, which interact directly with light chain 3 (LC3) to recruit autophagosomes. Damaged mitochondria are enclosed in the autophagosomes and transported to lysosomes for degradation.(C) BNIP3/Nix promote mitophagy through interaction with processed LC3-related molecules at nascent phagophores.(D) Under hypoxia and other conditions, the activity of protein kinase Src, which inhibits the activity of FUNDC1, will also decrease, so as to enhance the activity of FUNDC1 and promote the interaction with LC3, thus affecting mitophagy.
